TMEFF2 (Homo sapiens): relations recorded in Comparative Toxicogenomics Database
This database curates links between chemicals and genes. Its gene-to-gene pairs are inferred by rule, often only because both genes are linked to the same chemical, so the cited papers may not show a direct effect.

TMEFF2 has its expression controlled by AR [PMID 23405127]; NOG [PMID 27188386].
TMEFF2 is affected by 17beta-hydroxy-5alpha-androstan-3-one [PMID 23405127, 29581250]; 2,3,7,8-tetrachlorodibenzodioxine [PMID 29704546, 32553695]; Arsenic [PMID 25304211]; Arsenic Trioxide [PMID 26705709]; Delta(9)-tetrahydrocannabinol [PMID 16597638]; N-methyl-4-phenylpyridinium [PMID 24810058]; actinomycin D [PMID 23405127]; aflatoxin B1 [PMID 27153756]; all-trans-retinoic acid [PMID 16604517, 21934132, 33167477]; arsenite(3-) [PMID 23974009]; benzo[a]pyrene [PMID 27901495]; benzo[a]pyrene diol epoxide I [PMID 20018196, 20382639]; bicalutamide [PMID 23405127]; bis(2-ethylhexyl) phthalate [PMID 31163220]; bisphenol A [PMID 25181051, 29275510, 31601247]; butanal [PMID 26079696]; clotrimazole [PMID 23405127]; dorsomorphin [PMID 27188386]; entinostat [PMID 26272509, 27188386]; ethyl methanesulfonate [PMID 23649840]; folic acid [PMID 28752528]; fonofos [PMID 22847954]; fragrance [PMID 24768652]; indometacin [PMID 16984733]; lead(0) [PMID 19921347].
TMEFF2 is affected by methylmercury chloride [PMID 28001369]; mono(2-ethylhexyl) phthalate [PMID 36695872]; parathion [PMID 22847954]; phenylmercury acetate [PMID 26272509, 27188386]; silicon dioxide [PMID 23806026, 25895662]; sodium arsenite [PMID 22714537]; temozolomide [PMID 31758290]; terbufos [PMID 22847954]; thimerosal [PMID 27188386]; trichostatin A [PMID 24935251]; valproic acid [PMID 19101580, 23179753, 24383497, 24935251, 25979313, 26272509 and 2 more]; vorinostat [PMID 26272509, 27188386].